Curated chemical-gene interactions, Comparative Toxicogenomics Database
Organism: Homo sapiens

Interactions in context:
- AKR1B1 protein affects the reduction of the compound (PMID 11306073)
- AKR1B1 protein results in increased reduction of the compound (PMID 9890881)
- ALDH1A1 protein results in decreased susceptibility to the compound (PMID 11306050)
- ALDH3A1 protein affects the metabolism of the compound (PMID 11306050)
- ALDH3A1 protein results in decreased susceptibility to the compound (PMID 11306050)
- GSTM3 protein polymorphism results in decreased metabolism of the compound (PMID 15247628)
- GSTM3 protein polymorphism results in increased metabolism of the compound (PMID 15247628)

Compound: 2-nonenal (MeSH C013166)
